# Vacuolar basic amino acid transporter 1 (VBA1, YMR088C, UniProt Q04301)

Organism: Saccharomyces cerevisiae S288C
Location: Vacuole membrane; Multi-pass membrane protein
General function: Involved in transmembrane transport
Specific function: Transporter required for vacuolar uptake of at least histidine and lysine

## Metabolites
L-Lysine; L-Histidine; hydron

## Gene Ontology
Process: transmembrane transport; establishment of localization; transport

## References
PMID 9169872, PMID 15572352, PMID 16847258